SCAPER (Homo sapiens): relations recorded in Comparative Toxicogenomics Database
This database curates links between chemicals and genes. Its gene-to-gene pairs are inferred by rule, often only because both genes are linked to the same chemical, so the cited papers may not show a direct effect.

SCAPER has its expression controlled by NOG [PMID 27188386].
SCAPER is affected by (-)-epigallocatechin 3-gallate [PMID 22079256]; 4,4'-sulfonyldiphenol [PMID 31601247]; Arsenic [PMID 25304211]; CGP 52608 [PMID 28238834]; FR900359 [PMID 37730182]; O-methyleugenol [PMID 32234424]; Resveratrol [PMID 23557933]; Selenium [PMID 19244175]; Vitamin E [PMID 19244175]; aflatoxin B1 [PMID 20106945, 21641981, 27153756]; aristolochic acid A [PMID 33212167]; benzo[a]pyrene [PMID 19770486, 20106945, 21632981, 21714911, 21715664]; butanal [PMID 26079696]; caffeine [PMID 35688186]; calcitriol [PMID 16002434]; chromium(6+) [PMID 30690063]; cisplatin [PMID 27392435]; disodium selenite [PMID 18175754]; dorsomorphin [PMID 27188386]; doxorubicin [PMID 29803840]; entinostat [PMID 26272509, 27188386]; formaldehyde [PMID 23649840]; leflunomide [PMID 28988120]; methylmercury chloride [PMID 28001369]; niclosamide [PMID 36318118].
SCAPER is affected by paracetamol [PMID 22230336]; potassium chromate [PMID 22079256, 22714537]; quercetin [PMID 21632981]; ribonucleotide; succimer [PMID 26378955]; trichostatin A [PMID 24935251]; urethane [PMID 28818685]; valproic acid [PMID 23179753, 24935251, 25979313, 28001369, 29154799]; vorinostat [PMID 27188386].
SCAPER is in a complex with RORA.